# Deleted entry
EC 3.4.12.9
Class: Hydrolases > Acting on peptide bonds (peptidases) > Peptidylamino-acid hydrolases or acylamino-acid hydrolases (deleted sub-subclass)

## Comment
- Deleted entry: aspartate carboxypeptidase

## History
- EC 3.4.12.9 created 1972, deleted 1978
